One subsystem of OptFlux repository model iAK692, a genome-scale metabolic model of an organism that the file does not name: 2 reactions.

reaction | equation | compartment | EC | gene rule | PMID
Phosphate transport via diffusion (extracellular to periplasm) | phosphate [cytosol] <-> phosphate [extra_organism] | several | - | - | -
Boundary reactions, extra_organism, enters the system: phosphate.

Subsystem: Phosphate exchange